fatty-acyl-CoA synthase system
EC 2.3.1.86
Class: Transferases > Acyltransferases > Transferring groups other than aminoacyl groups
Systematic name: acyl-CoA:malonyl-CoA C-acyltransferase (decarboxylating, oxoacyl- and enoyl-reducing)
Also called: yeast fatty acid synthase; FAS1 (gene name); FAS2 (gene name); fatty-acyl-CoA synthase

Reaction
- acetyl-CoA + n malonyl-CoA + 2n NADPH + 4n H+ = long-chain-acyl-CoA + n CoA + n CO2 + 2n NADP+

Reactions in KEGG
- (3R)-3-Hydroxybutanoyl-[acyl-carrier protein] + NADP+ <=> Acetoacetyl-[acp] + NADPH + H+ (R04533)
- (3R)-3-Hydroxydecanoyl-[acyl-carrier protein] + NADP+ <=> 3-Oxodecanoyl-[acp] + NADPH (R04534)
- (3R)-3-Hydroxyoctanoyl-[acyl-carrier protein] + NADP+ <=> 3-Oxooctanoyl-[acp] + NADPH + H+ (R04536)
- (3R)-3-Hydroxypalmitoyl-[acyl-carrier protein] + NADP+ <=> 3-Oxohexadecanoyl-[acp] + NADPH + H+ (R04543)
- (3R)-3-Hydroxytetradecanoyl-[acyl-carrier protein] + NADP+ <=> 3-Oxotetradecanoyl-[acp] + NADPH + H+ (R04566)
- (3R)-3-Hydroxyhexanoyl-[acyl-carrier protein] + NADP+ <=> 3-Oxohexanoyl-[acp] + NADPH + H+ (R04953)
- (3R)-3-Hydroxydodecanoyl-[acyl-carrier protein] + NADP+ <=> 3-Oxododecanoyl-[acp] + NADPH + H+ (R04964)
- Butyryl-[acp] + NADP+ <=> But-2-enoyl-[acyl-carrier protein] + NADPH + H+ (R04430)
- Dodecanoyl-[acyl-carrier protein] + NADP+ <=> trans-Dodec-2-enoyl-[acp] + NADPH + H+ (R04725)
- Hexanoyl-[acp] + NADP+ <=> trans-Hex-2-enoyl-[acp] + NADPH + H+ (R04956)
- Octanoyl-[acp] + NADP+ <=> trans-Oct-2-enoyl-[acp] + NADPH + H+ (R04959)
- Decanoyl-[acp] + NADP+ <=> trans-Dec-2-enoyl-[acp] + NADPH + H+ (R04962)
- Tetradecanoyl-[acp] + NADP+ <=> trans-Tetradec-2-enoyl-[acp] + NADPH + H+ (R04967)
- Hexadecanoyl-[acp] + NADP+ <=> trans-Hexadec-2-enoyl-[acp] + NADPH + H+ (R04970)
- Acetyl-[acyl-carrier protein] + Malonyl-[acyl-carrier protein] <=> Acetoacetyl-[acp] + CO2 + Acyl-carrier protein (R04355)
- Dodecanoyl-[acyl-carrier protein] + Malonyl-[acyl-carrier protein] <=> 3-Oxotetradecanoyl-[acp] + CO2 + Acyl-carrier protein (R04726)
- Butyryl-[acp] + Malonyl-[acyl-carrier protein] <=> 3-Oxohexanoyl-[acp] + CO2 + Acyl-carrier protein (R04952)
- Hexanoyl-[acp] + Malonyl-[acyl-carrier protein] <=> 3-Oxooctanoyl-[acp] + CO2 + Acyl-carrier protein (R04957)
- Octanoyl-[acp] + Malonyl-[acyl-carrier protein] <=> 3-Oxodecanoyl-[acp] + CO2 + Acyl-carrier protein (R04960)
- Decanoyl-[acp] + Malonyl-[acyl-carrier protein] <=> 3-Oxododecanoyl-[acp] + CO2 + Acyl-carrier protein (R04963)
- Tetradecanoyl-[acp] + Malonyl-[acyl-carrier protein] <=> 3-Oxohexadecanoyl-[acp] + CO2 + Acyl-carrier protein (R04968)
- Acetyl-CoA + Acyl-carrier protein <=> CoA + Acetyl-[acyl-carrier protein] (R01624)
- Malonyl-CoA + Acyl-carrier protein <=> CoA + Malonyl-[acyl-carrier protein] (R01626)
- (3R)-3-Hydroxybutanoyl-[acyl-carrier protein] <=> But-2-enoyl-[acyl-carrier protein] + H2O (R04428)
- (3R)-3-Hydroxydecanoyl-[acyl-carrier protein] <=> trans-Dec-2-enoyl-[acp] + H2O (R04535)
- (3R)-3-Hydroxyoctanoyl-[acyl-carrier protein] <=> trans-Oct-2-enoyl-[acp] + H2O (R04537)
- (3R)-3-Hydroxypalmitoyl-[acyl-carrier protein] <=> trans-Hexadec-2-enoyl-[acp] + H2O (R04544)
- (3R)-3-Hydroxytetradecanoyl-[acyl-carrier protein] <=> trans-Tetradec-2-enoyl-[acp] + H2O (R04568)
- (3R)-3-Hydroxyhexanoyl-[acyl-carrier protein] <=> trans-Hex-2-enoyl-[acp] + H2O (R04954)
- (3R)-3-Hydroxydodecanoyl-[acyl-carrier protein] <=> trans-Dodec-2-enoyl-[acp] + H2O (R04965)
- Hexadecanoyl-[acp] + CoA <=> Palmitoyl-CoA + Acyl-carrier protein (R10700)
- Acetyl-CoA + n Malonyl-CoA + 2n NADPH + 4n H+ <=> Long-chain acyl-CoA + n CoA + n CO2 + 2n NADP+ + n H2O (R05190)

Substrates
- acetyl-CoA; malonyl-CoA; NADPH; H+

Products
- long-chain-acyl-CoA; CoA; CO2; NADP+

Pathways
- Fatty acid biosynthesis (map00061)
- Metabolic pathways (map01100)

Comment
- The enzyme from yeasts (Ascomycota and Basidiomycota) is a multi-functional protein complex composed of two subunits. One subunit catalyses the reactions EC 1.1.1.100, 3-oxoacyl-[acyl-carrier-protein] reductase and EC 2.3.1.41, beta-ketoacyl-[acyl-carrier-protein] synthase I, while the other subunit catalyses the reactions of EC 2.3.1.38, [acyl-carrier-protein] S-acetyltransferase, EC 2.3.1.39, [acyl-carrier-protein] S-malonyltransferase, EC 4.2.1.59, 3-hydroxyacyl-[acyl-carrier-protein] dehydratase, EC 1.3.1.10, enoyl-[acyl-carrier-protein] reductase (NADPH, Si-specific) and EC 1.1.1.279, (R)-3-hydroxyacid-ester dehydrogenase. The enzyme system differs from the animal system (EC 2.3.1.85, fatty-acid synthase system) in that the enoyl reductase domain requires FMN as a cofactor, and the ultimate product is an acyl-CoA (usually palmitoyl-CoA) instead of a free fatty acid.

Orthologs
- fatty acid synthase subunit beta, fungi type (FAS1, K00668): budding yeast FAS1
- fatty acid synthase subunit alpha, fungi type (FAS2, K00667): budding yeast FAS2

History
- EC 2.3.1.86 created 1984, modified 2003, modified 2013, modified 2019

References
- Schweizer E et al. Pantetheine-free mutants of the yeast fatty-acid-synthetase complex. Eur J Biochem 39:353-62 (1973) PMID:4590449
- Wakil SJ et al. Fatty acid synthesis and its regulation. Annu Rev Biochem 52:537-79 (1983) PMID:6137188
- Tehlivets O et al. Fatty acid synthesis and elongation in yeast. Biochim Biophys Acta 1771:255-70 (2007) PMID:16950653
